Reaction: NADH (MNXM10) + a (2E)-7-methyloct-2-enoyl-[acp] (MNXM1133925) + H(+) (MNXM1) = a 7-methyloctanoyl-[acp] (MNXM1133926) + NAD(+) (MNXM8)
Mass and charge balanced.

The same reaction in each source database:
- MetaCyc: a 7-methyloctanoyl-[acp] + NAD+ <= a (2E)-7-methyloct-2-enoyl-[acp] + NADH + H+

Names: enoyl-[acyl-carrier-protein] reductase (NADH)
EC numbers: 1.3.1.9 (enoyl-[acyl-carrier-protein] reductase (NADH))
Source identifiers: MetaCyc RXN-21652
MetaNetX MNXR193299
